PA2G4: innate immunity interactions
Curated in InnateDB. Organism: Homo sapiens.

E2F4 interacts with PA2G4 (physical association; PA2G4 dna). chromatin immunoprecipitation assay, keratinocyte, PMID 21085677
E2F5 interacts with PA2G4 (transcriptional regulation; PA2G4 dna). chromatin immunoprecipitation assay, keratinocyte, PMID 21085677
PA2G4 interacts with E2F1 (transcriptional regulation; PA2G4 dna). chromatin immunoprecipitation assay, keratinocyte, PMID 21085677
PA2G4 interacts with E2F3 (transcriptional regulation; PA2G4 dna). chromatin immunoprecipitation assay, keratinocyte, PMID 21085677
PA2G4 interacts with NPM1 (physical association). anti bait coimmunoprecipitation, kidney cell line, PMID 17951246; affinity chromatography technology, PMID 17951246
PA2G4 interacts with RBL1 (physical association; PA2G4 dna). chromatin immunoprecipitation assay, keratinocyte, PMID 21085677
RB1 interacts with PA2G4 (transcriptional regulation; PA2G4 dna). chromatin immunoprecipitation assay, keratinocyte, PMID 21085677
RBL2 interacts with PA2G4 (physical association; PA2G4 dna). chromatin immunoprecipitation assay, keratinocyte, PMID 21085677